PRR14 (Homo sapiens): relations recorded in Comparative Toxicogenomics Database

PRR14 is affected by Enterolactone [PMID 19167446]; FR900359 [PMID 37730182]; N(alpha)-methyl-L-tryptophan [PMID 31054353]; Vitamin E [PMID 19244175]; aristolochic acid A [PMID 33212167]; benzo[a]pyrene [PMID 27901495]; coumestrol [PMID 19167446]; cyclosporin A [PMID 25562108]; dicrotophos [PMID 28302478]; doxorubicin [PMID 29803840]; ethyl methanesulfonate [PMID 23649840]; formaldehyde [PMID 23649840]; methyl methanesulfonate [PMID 23649840]; ozone [PMID 35430440]; urethane [PMID 28818685]; valproic acid [PMID 25979313]; zoledronic acid [PMID 20977926].